Organism: Bacillus subtilis 168
Source: DBTBS 4.1

Genes; Synonyms; Direction; Genome position; function, COG ID and conserved groups, where given
spoIVCB; cisB, sigK, sigK; +; 2652219..2652689; RNA polymerase sporulation-specific sigma factor (sigma-K) (N-terminal half); sigK-BAC sigK-BAC
spoIIIC; sigK, spoIVD, spoIVE, spoIVE; +; 2700564..2700980; RNA polymerase sporulation-specific sigma factor (sigma-K) (C-terminal half); sigK-BAC sigK-BAC
Operon evidence: upstream and downstream genes are in opposite directions
Reference: Stragier P, et al. (1989), Errington J, et al. (1988)
Comments: spoIVCB and spoIIIC form a composite gene in the mother cell during sporulation by excising the intervening DNA sequence.
Binding factor
Regulation; Location; Absolute position; Binding seq.(cis-element); Experimental evidence
GerE; Negative; -9:+22; 2652945..2652975; ATACATTTACATATAGGCTTTTGCCTACATA
Zheng L, et al. (1992): RO Ichikawa H, et al. (1999): FT RG
GerE; Negative; -1:+31; 2652953..2652984; ACATATAGGCTTTTGCCTACATACTTTTGTGG
Zheng L, et al. (1992): RO Ichikawa H, et al. (1999): FT RG
SigE; Promoter; -39:+9; 2652915..2652962; CGGTACAGACACAGACAGCCTCCCGGTCACATACATTTACATATAGGC
Kunkel B, et al. (1988): PE RG
SigK; Promoter; -39:+9; 2652915..2652962; CGGTACAGACACAGACAGCCTCCCGGTCACATACATTTACATATAGGC
Kunkel B, et al. (1988): PE RG Kroos L, et al. (1989): RO, SDS-PAGE
SpoIIID; Positive; -36:-16; 2652918..2652938; TACAGACACAGACAGCCTCCC
Halberg R, et al. (1994): FT RO
SpoIIID; Positive; +78:+100; 2653031..2653053; TAAAGAGCTTGTCTTTTTAGTAT
Halberg R, et al. (1994): FT RO
SpoIIID; Positive; +109:+133; 2653062..2653086; AAAAACAATGCCTTTCCACAACCGC
Halberg R, et al. (1994): FT RO
Terminator sequence; Absolute position; Position from stop codon; Free energy [kcal/mol]
Downstream of
AAGAAGCCGGATCTCATACTCCGGCTTTCTCTATTTGAAA >>>>>> <<<<<<
spoIIIC

Regulated operon: spoIVCB-spoIIIC
